Organism: Saccharomyces cerevisiae S288C
EC: 2.7.1.48
Location: Cytoplasm. Nucleus
General function: Involved in ATP binding
Specific function: ATP + uridine = ADP + UMP

## Pathways
Pyrimidine metabolism (PW002469); Pyrimidine metabolism (ec00240)

## Metabolites
Uridine 5'-monophosphate; Cytidine; Adenosine triphosphate; Uridine; Cytidine monophosphate; ADP

## Gene Ontology
Function: purine nucleoside binding; adenyl nucleotide binding; adenyl ribonucleotide binding; ATP binding; kinase activity; phosphotransferase activity, alcohol group as acceptor; catalytic activity; transferase activity; transferase activity, transferring phosphorus-containing groups; binding; nucleoside binding
Process: metabolic process

## References
PMID 8896275, PMID 9169867, PMID 17322287, PMID 14562095, PMID 14562106

Protein: Putative uridine kinase YDR020C (DAS2, YDR020C, UniProt Q12084)